# hsa-miR-6836-3p

Organism: Homo sapiens
Source: miRTarBase
Content: experimentally tested microRNA to target interactions; genes are those of the organism named

Weak evidence from HITS-CLIP, PMID 19536157 (31):
- EGLN2 (egl-9 family hypoxia inducible factor 2)
- PIGG (phosphatidylinositol glycan anchor biosynthesis class G (EMM blood group))
- THRB (thyroid hormone receptor beta)
- ANKRD18A (ankyrin repeat domain 18A)
- ACOT2 (acyl-CoA thioesterase 2)
- FLYWCH1 (FLYWCH-type zinc finger 1)
- METTL15 (methyltransferase 15, mitochondrial 12S rRNA N4-cytidine)
- HLCS (holocarboxylase synthetase)
- BLVRA (biliverdin reductase A)
- GYG2 (glycogenin 2)
- LCAT (lecithin-cholesterol acyltransferase)
- RAB3C (RAB3C, member RAS oncogene family)
- NLRP12 (NLR family pyrin domain containing 12)
- AJAP1 (adherens junctions associated protein 1)
- RO60 (Ro60, Y RNA binding protein)
- ZNF236 (zinc finger protein 236)
- NXPH3 (neurexophilin 3)
- OPA3 (outer mitochondrial membrane lipid metabolism regulator OPA3)
- STX1B (syntaxin 1B)
- MOB3A (MOB kinase activator 3A)
- TRAF1 (TNF receptor associated factor 1)
- BRMS1 (BRMS1 transcriptional repressor and anoikis regulator)
- NUDT18 (nudix hydrolase 18)
- IDH2 (isocitrate dehydrogenase (NADP(+)) 2)
- CDT1 (chromatin licensing and DNA replication factor 1)
- DMGDH (dimethylglycine dehydrogenase)
- KCNK1 (potassium two pore domain channel subfamily K member 1)
- ASB7 (ankyrin repeat and SOCS box containing 7)
- PARL (presenilin associated rhomboid like)
- SNRPD1 (small nuclear ribonucleoprotein D1 polypeptide)
- PDLIM5 (PDZ and LIM domain 5)

Weak evidence from HITS-CLIP, PMID 23313552 (10):
PSMB9, C20orf144, SLC35E1, MOG, NKD1, PARD3, FITM2, C14orf119, ZNF573, FAM151B

Weak evidence from HITS-CLIP, PMID 23824327 (119):
ABCB5 AGMO ALDH6A1 ANGPTL7 APOH ARHGAP29 ARL10 ATAD3C ATG14 BHMT2 C1orf115 C3orf36 CABP4 CALCOCO2 CENPM COMMD9 DCAF10 DDX19B DFFA DIO2 DTWD2 DYRK1A E2F2 ENSA FAIM2
FAM124A FAM229B FGD4 GALNT10 GARIN1A GATA6 GIN1 GJD3 GNB4 GNPNAT1 GPR155 GRK3 GSTM3 HIP1 HPSE IGLON5 INIP INO80 IRGQ KIAA0319 KLF8 KRABD2 LGALS8 LINC02902 LRIG2
LRP10 LRRC55 MAP3K9 MCL1 MEX3A MFAP5 MSANTD3 MSANTD4 MTA3 MTO1 MYLK3 MYOZ3 NARS1 NDUFV3 NQO2 NUCB1 OMA1 ORAI2 ORC6 OXA1L PAIP2B PCCB PCDHA6 PDLIM3 PEX26
PHAX PITX1 PLEKHM3 POFUT4 PRPF4 PRPSAP1 RAB40B RACGAP1 RAD54L2 RFC2 RNF19B RPL37 RRP36 RTTN SERPINH1 SLC22A9 SLC35B3 SLFN13 SMCR8 SNX9 SORBS2 SORD SVOP TIMM8A TMEM168
TMEM170A TNFRSF13C TTLL12 TUBGCP5 TXNL1 UBXN7 UGGT1 USP49 VEZT WSB1 WWC2 ZKSCAN1 ZNF333 ZNF417 ZNF517 ZNF561 ZNF8 ZNF860 ZSCAN16

Weak evidence from HITS-CLIP, PMID 24906430 (2):
- CRISPLD2 (cysteine rich secretory protein LCCL domain containing 2)
- LIMS1 (LIM zinc finger domain containing 1)

Weak evidence from HITS-CLIP, PMID 27418678 (5):
- CACNA1A (calcium voltage-gated channel subunit alpha1 A)
- TNFSF10 (TNF superfamily member 10)
- OSBPL10 (oxysterol binding protein like 10)
- GEMIN6 (gem nuclear organelle associated protein 6)
- C21orf91 (chromosome 21 open reading frame 91)

Weak evidence from PAR-CLIP, PMID 20371350 (3):
ZNF786, SIX4, POU2F1

Weak evidence from PAR-CLIP, PMID 21572407 (1):
RGS17

Weak evidence from PAR-CLIP, PMID 22012620 (6):
- EFNA5 (ephrin A5)
- LIMA1 (LIM domain and actin binding 1)
- MAPK14 (mitogen-activated protein kinase 14)
- PRMT7 (protein arginine methyltransferase 7)
- STARD4 (StAR related lipid transfer domain containing 4)
- TAB1 (TGF-beta activated kinase 1 (MAP3K7) binding protein 1)

Weak evidence from PAR-CLIP, PMID 23446348 (2):
KBTBD8 PALM2AKAP2

Weak evidence from PAR-CLIP, PMID 23592263 (6):
AEN, NDUFA2, NT5C1B, NT5C1B-RDH14, TESK2, THY1

Weak evidence from PAR-CLIP, PMID 23708386 (1):
- AGTPBP1 (ATP/GTP binding carboxypeptidase 1)

Weak evidence from PAR-CLIP, PMID 26701625 (7):
- SLC7A5 (solute carrier family 7 member 5)
- ZSWIM4 (zinc finger SWIM-type containing 4)
- AURKA (aurora kinase A)
- ZFP36 (ZFP36 zinc finger CCCH-type)
- RGP1 (RGP1 partner of RAB6A GEF complex)
- C1RL (complement C1r subcomponent like)
- TXNRD3 (thioredoxin reductase 3)

Weak evidence from PAR-CLIP, PMID 27292025 (15):
ABCG8 CNNM1 RABGAP1L KDSR KIAA0408 UGGT2 TIRAP ETFDH ITGA2 DNASE2 NUP42 LUC7L3 ERCC6L2 ALDOA SDHAF1
